Muzolimine Drug Metabolism (SMP0130731, PW132399)

Organism: Homo sapiens
Category: Metabolite Pathway / Metabolic

Summary
Muzolimine is a drug that is not metabolized by the human body as determined by current research and biotransformer analysis. Muzolimine passes through the liver and is then excreted from the body mainly through the kidney.

Proteins
Solute carrier organic anion transporter family member 1B1 (SLCO1B1, Q9Y6L6)

Compounds and other labels in the diagram
Liver

References
PMID 29126136, PMID 10358072, PMID 10601278, PMID 10644574